Organism: Mycoplasmoides pneumoniae (strain ATCC 29342 / M129 / Subtype 1) (Mycoplasma pneumoniae)

Sub-pathway: glycine from L-serine
Step 1 of 1: Serine hydroxymethyltransferase, gene glyA (MPN_576), UniProt P78011, EC 2.1.2.1
  (6R)-5,10-methylene-5,6,7,8-tetrahydrofolate + glycine + H2O = (6S)-5,6,7,8-tetrahydrofolate + L-serine [RHEA:15481]
  Cofactors: pyridoxal 5'-phosphate
  Location: Cytoplasm
  Function: Catalyzes the reversible interconversion of serine and glycine with tetrahydrofolate (THF) serving as the one-carbon carrier. This reaction serves as the major source of one-carbon groups required for the biosynthesis of purines, thymidylate, methionine, and other important biomolecules. Also exhibits THF-independent aldolase activity toward beta-hydroxyamino acids, producing glycine and aldehydes, via a retro-aldol mechanism.
  Evidence for the pathway: by sequence model

Pathway: glycine biosynthesis (amino-acid biosynthesis) in Mycoplasmoides pneumoniae (strain ATCC 29342 / M129 / Subtype 1) (Mycoplasma pneumoniae).
